Relations between molecules in a Homo sapiens pathway from PathBank.
Pathway Commons derived these pairs by rule from the database's reactions. Any PMIDs belong to those reactions, and may not test the pair.

- histamine affects HRH1 [PMID 2419744, 11238657, 12147327, 16354729, 18360087, 23333628].
- 1-phosphatidyl-1D-myo-inositol 4,5-bisphosphate is consumed under control of PLCB1 [PMID 11672421, 11752597, 15219998, 15343367, 17376402].
- 1-phosphatidyl-1D-myo-inositol 4,5-bisphosphate is used to produce 1D-myo-inositol 1,4,5-trisphosphate [PMID 7486687, 10579907, 11399424, 11672421, 11752597, 13678960 and 5 more]; 1,2-diacyl-sn-glycerol.
- PLCB1 controls production of 1D-myo-inositol 1,4,5-trisphosphate [PMID 1319997, 1328213, 1708307, 2558572, 3144974, 7683662 and 35 more]; 1,2-diacyl-sn-glycerol [PMID 1333955, 1374290, 1376928, 1599430, 1644792, 1705565 and 20 more].
- ITPR1 controls transport of the chemical calcium(2+) [PMID 1693919, 11413485, 12471263, 15545263, 16920709, 17429043 and 5 more].
- Found in complexes with one another: GNAQ, GNB1, GNG2, HRH1 [PMID 7972043, 9238069, 10518015, 15004227, 15782186, 16099817 and 3 more].
- GNAQ interacts with PLCB1 [PMID 11753430, 12193606, 16754659].
- NFKB1 interacts with PRKCB.

Genes (8): GNAQ, GNB1, GNG2, HRH1, ITPR1, NFKB1, PLCB1, PRKCB
Small molecules (5): 1,2-diacyl-sn-glycerol; 1-phosphatidyl-1D-myo-inositol 4,5-bisphosphate; 1D-myo-inositol 1,4,5-trisphosphate; calcium(2+); histamine

Pathway: Ketotifen H1-Antihistamine Action